Reaction: Digalactosylceramidesulfate (MNXM1104623) [side 1] = Digalactosylceramidesulfate (MNXM1104623) [side 2]
Mass and charge balanced. Transport between compartments.
Compounds:
- Digalactosylceramidesulfate (MNXM1104623; biggM:digalsgalside_hs), C31H55NO16S*, charge -1, SMILES [*]C(=O)N[C@@H](CO[C@@H]1O[C@H](CO)[C@H](O[C@H]2O[C@H](CO)[C@H](O)[C@H](OS(=O)(=O)[O-])[C@H]2O)[C@H](O)[C@H]1O)[C@H](O)/C=C/CCCCCCCCCCCCC

The same reaction in each source database:
- BiGG: Digalactosylceramidesulfate [extracellular] = Digalactosylceramidesulfate [cytosol]
- BiGG: Digalactosylceramidesulfate [Golgi] = Digalactosylceramidesulfate [cytosol]
- BiGG: Digalactosylceramidesulfate [model boundary] = Digalactosylceramidesulfate [extracellular]

Names: Transport of Digalactosylceramidesulfate; Digalsgalside hs intracellular transport; Digalactosylceramidesulfate exchange

Source identifiers: BiGG DIGALSGALSIDEte, BiGG DIGALSGALSIDEtg, BiGG EX_digalsgalside_hs_e
MetaNetX MNXR97459
